A compound

Properties
- Formula: C10H16O3
- Exact mass: 184.1099
- Mol weight: 184.23

Reactions
- Chrysanthemol <=> this compound (R13652)
- this compound + NAD+ <=> 10-Carboxychrysanthemal + NADH + H+ (R13660)

Pathways
- alpha-Linolenic acid metabolism (map00592)
- Biosynthesis of secondary metabolites (map01110)

The compound described above: 10-Carboxychrysanthemol
KEGG compound C23145
Also called: (1R,3R)-10-Carboxychrysanthemol
